Automatic matches of the figure's words to Homo sapiens gene names (unchecked): MTOR, SHE, GRB2, PDK1, PTEN, TSC2, TSC1, RHEB, BAD, BCL2, RPS6, MYC

Caption: Several growth factor signals activate cell membrane receptor tyrosine kinases leading to activation of downstream interacting signal transduction pathways (PI3K/AKT, RAF/MAPK, and MTOR). Within the RAF/MAPK pathway, activated receptors lead to SHC-mediated activation of RAS and propagation of signalling through RAF, MEK (a.k.a. MAP2K), and MAPK (a.k.a. ERK). Activated MAPK forward signals to the nucleus that regulate proliferation, differentiation, angiogenesis, and cell survival. A second essential signalling pathway is the PI3K/AKT pathway. PI3K catalyzes triple phosphorylation of phosphatidylinositol (PI) AKT in conjunction with its PDK1. AKT is a key molecular “node” acting as a master switch, which triggers multiple downstream signaling pathways including mTOR pathway activation. A key regulatory enzyme is PTEN that modulates PI3K and SHC phosphorylation. Activated AKT signals a number of mitogenic processes promoting proliferation and increased cell survival, antiapoptotic signals, and upregulation of cell-cycle proteins (cyclin D1 and CDK4).
Paper: The Molecular Biology of Soft-Tissue Sarcomas and Current Trends in Therapy. Jorge Quesada, et al. Sarcoma. 2012;2012:849456. PMC3359746, Figure 1
Pathway figure: Several growth factor signals activate cell membrane receptor tyrosine kinases leading to activation of downstream interacting signal transduction pathways (PI3K/AKT, RAF/MAPK, and MTOR)
